Complex: GPR55-S1PR5 complex
Species: Homo sapiens
Database: CORUM
Description: Lysophosphatidylinositol (LPI) and sphingosine-1-phosphate (S1P) are bioactive lipids implicated in various cellular events including proliferation, migration, and cancer progression. LPI and S1P act as ligands for G-protein coupled GPR55 and S1P receptors, respectively. S1P5 strongly and specifically interacts with GPR55. Co-internalization of both receptors was observed upon agonist stimulation. Activation of one receptor induced co-internalization of the partner receptor. While activation of the individual receptors augmented cell proliferation, ERK phosphorylation and cancer-associated gene expression in HCT116 cells, co-activation of both receptors inhibited these stimulatory effects (PMID: 34271437).
Functions: sphingosine-1-phosphate receptor signaling pathway; G protein-coupled receptor signaling pathway; regulation of cell population proliferation; phosphatidylinositol-mediated signaling; regulation of ERK1 and ERK2 cascade
Disease: Both GPR55 and S1P receptors are highly expressed in various cancer tissues and associated with tumor progression. The findings indicate that GPR55 and S1P5 form a heterodimer and their co-activation attenuates the stimulatory activity of each receptor on colon cancer progression (PMID: 34271437).
Cell line: 293T cells
Purification: bioluminescence resonance energy transfer
Reference: PMID 34271437

Subunits (2):
- GPR55 (G protein-coupled receptor 55): G-protein coupled receptor 55
- S1PR5 (sphingosine-1-phosphate receptor 5): Sphingosine 1-phosphate receptor 5
